Pathway figure: Biosynthesis pathway leading to major flavonoid compounds in mangoes
Paper: Sequence diversity and differential expression of major phenylpropanoid-flavonoid biosynthetic genes among three mango varieties. Van L. T. Hoang, et al. BMC Genomics. 2015;16(1):561. PMC4518526, F1

Caption: Biosynthesis pathway leading to major flavonoid compounds in mangoes. The black, grey and dash grey arrows indicate major flavonoid compounds and their pathway enzymes as identified in KP, NDM and IW fruits, respectively. PAL: phenylalanine ammonia lyase; C4H: cinnamate 4-mono-oxygenase; 4CL: 4-coumarate: CoA ligase; C3’H: p-coumaroyl ester 3′-hydroxylase; CHS: chalcone synthases; CHI: chalcone isomerase; F3H: flavanone 3-hydroxylase; F3’H: flavonoid 3’-hydroxylase; DFR: dihydroflavonol 4-reductases; FLS: flavone synthase; ANS: anthocyanidin synthase; ANR: anthocyanidin reductase; FGS: flavan-3-ol-gallate synthase
